Ether lipid biosynthesis in Rattus norvegicus (Rat)

Class: Glycerolipid metabolism

Member: Alkyldihydroxyacetonephosphate synthase, peroxisomal, gene Agps, UniProt Q9EQR2, EC 2.5.1.26
  a long chain fatty alcohol + a 1-acylglycerone 3-phosphate => a 1-O-alkylglycerone 3-phosphate + a long-chain fatty acid + H(+) [RHEA:36171] PMID:2340111, PMID:8399344
  1-hexadecanoylglycerone 3-phosphate + hexadecan-1-ol => 1-O-hexadecylglycerone 3-phosphate + hexadecanoate + H(+) [RHEA:40659]
  1-hexadecanoylglycerone 3-phosphate + a long-chain fatty acid => a 1-acylglycerone 3-phosphate + hexadecanoate [RHEA:40727]
  Cofactors: FAD
  Regulation: Inhibited by divalent cation Mg(2+).
  Location: Peroxisome membrane. Peroxisome
